# Peptide methionine sulfoxide reductase (gene MSRA, UniProt P54149, BMDBP01249)

Organism: Bos taurus
Type: enzyme
EC: 1.8.4.11
General function: Posttranslational modification, protein turnover, chaperones
Specific function: Has an important function as a repair enzyme for proteins that have been inactivated by oxidation. Catalyzes the reversible oxidation-reduction of methionine sulfoxide in proteins to methionine.

## Associated metabolites
L-Methionine